MetaCyc pathway: 3-hydroxypropanoate/4-hydroxybutanate cycle

23 reactions in ModelSEED biochemistry, ordered through shared intermediates.

1. rxn00102 | carbonate hydro-lyase (carbon-dioxide-forming) | H+ + H2CO3 <=> H2O + CO2 | EC 4.2.1.1; dG'0 0.8 +/- 0.0 kcal/mol (Group contribution)
2. rxn01451 | (S)-3-Hydroxybutanoyl-CoA:NAD+ oxidoreductase | NAD + (S)-3-Hydroxybutyryl-CoA <=> NADH + H+ + Acetoacetyl-CoA | EC 1.1.1.211, 1.1.1.35; dG'0 2.1 +/- 1.7 kcal/mol (openTECR)
3. rxn00178 | Acetyl-CoA:acetyl-CoA C-acetyltransferase | 2 Acetyl-CoA <=> CoA + Acetoacetyl-CoA | EC 2.3.1.9; dG'0 5.7 +/- 0.6 kcal/mol (openTECR)
4. rxn02167 | (S)-3-Hydroxybutanoyl-CoA hydro-lyase | (S)-3-Hydroxybutyryl-CoA <=> H2O + Crotonyl-CoA | EC 4.2.1.-, 4.2.1.17, 4.2.1.55; dG'0 0.8 +/- 0.3 kcal/mol (openTECR)
5. rxn43573 | unnamed reaction | 4-Hydroxybutyryl-CoA <=> H2O + Crotonyl-CoA | EC 4.2.1.120; dG'0 -1.7 +/- 0.6 kcal/mol (eQuilibrator)
6. rxn02181 | 3-Hydroxypropionyl-CoA hydro-lyase | 3-Hydroxypropanoyl-CoA <=> H2O + Acrylyl-CoA | EC 4.2.1.116, 4.2.1.17; dG'0 0.7 +/- 0.5 kcal/mol (eQuilibrator)
7. rxn00668 | propanoyl-CoA:NADP+ 2-oxidoreductase | NADPH + H+ + Acrylyl-CoA => NADP + Propionyl-CoA | EC 1.3.1.-, 1.3.1.84
8. rxn01355 | Propanoyl-CoA:carbon-dioxide ligase (ADP-forming) | ATP + Propionyl-CoA + H2CO3 <=> ADP + Phosphate + H+ + D-methylmalonyl-CoA | EC 6.4.1.3; dG'0 1.0 +/- 2.8 kcal/mol (openTECR)
9. rxn01996 | Methylmalonyl-CoA epimerase | L-methylmalonyl-CoA <=> D-methylmalonyl-CoA | EC 5.1.99.1; dG'0 -0.0 +/- 0.0 kcal/mol (openTECR)
10. rxn16139 | 4-hydroxybutyrate:CoA ligase (AMP-forming) | ATP + CoA + 4-Hydroxybutanoate <=> PPi + AMP + 4-Hydroxybutyryl-CoA | EC 6.2.1.-, 6.2.1.40; dG'0 -3.2 +/- 1.6 kcal/mol (dGPredictor)
11. rxn03642 | 4-hydroxybutanoyl-CoA hydro-lyase | 4-Hydroxybutyryl-CoA <=> H2O + 3-Butenoyl-CoA | EC 4.2.1.120; dG'0 0.7 +/- 0.5 kcal/mol (eQuilibrator)
12. rxn16141 | R09281 | NADP + 4-Hydroxybutanoate <=> NADPH + H+ + 4-Oxobutanoate | EC 1.1.1.-, 1.1.1.co, 1.2.1.16; dG'0 0.8 +/- 0.0 kcal/mol (openTECR)
13. rxn16140 | succinate-semialdehyde:NADP+ oxidoreductase (CoA-acylating) | NADPH + H+ + Succinyl-CoA <=> NADP + CoA + 4-Oxobutanoate | EC 1.2.1.76; dG'0 2.0 +/- 0.7 kcal/mol (eQuilibrator)
14. rxn16146 | 3-hydroxypropionate:CoA ligase (AMP-forming) | PPi + AMP + 3-Hydroxypropanoyl-CoA <=> ATP + CoA + Hydracrylic acid | EC 6.2.1.36
15. rxn16149 | 3-hydroxypropionate:NADP+ oxidoreductase | NADP + Hydracrylic acid <=> NADPH + H+ + 3-Oxopropanoate | EC 1.1.1.-, 1.1.1.298; dG'0 2.9 +/- 2.1 kcal/mol (dGPredictor)
16. rxn00532 | 3-oxopropanoate:NADP+ oxidoreductase (CoA-malonylating) | NADP + CoA + 3-Oxopropanoate <=> NADPH + H+ + Malonyl-CoA | EC 1.2.1.-, 1.2.1.18, 1.2.1.75
17. rxn43338 | unnamed reaction | CoA => 2 Acetyl-CoA
18. rxn26091 | RXN0-5055.c | Acetyl-CoA + Carboxybiotin-BCCP <=> Malonyl-CoA + BCCP-dimers | EC 6.4.1.2
19. rxn19235 | biotin-carboxyl-carrier-protein:carbon-dioxide ligase (ADP-forming) | ATP + H2CO3 + BCCP-dimers <=> ADP + Phosphate + H+ + Carboxybiotin-BCCP | EC 6.3.4.14
20. rxn47473 | unnamed reaction | (nothing) => L-methylmalonyl-CoA
21. rxn00602 | (R)-Methylmalonyl-CoA CoA-carbonylmutase | L-methylmalonyl-CoA <=> Succinyl-CoA | EC 5.4.99.2; dG'0 -1.8 +/- 0.1 kcal/mol (openTECR)
22. rxn46233 | unnamed reaction | ATP + H2CO3 + biotin-L-lysine-in-BCCP-dimers <=> ADP + Phosphate + H+ | EC 6.3.4.14
23. rxn46671 | unnamed reaction | Acetyl-CoA + carboxybiotin-L-lysine-in-BCCP-dimers <=> Malonyl-CoA + biotin-L-lysine-in-BCCP-dimers | EC 2.1.3.15

Classes: Autotrophic CO2 Fixation; CO2 Fixation; C1 Compound Utilization and Assimilation; Degradation/Utilization/Assimilation

Contains: propanoyl CoA degradation I